MNXR205019: reaction in the MetaNetX namespace

Reaction: N-acetyl-D-galactosamine + beta-GalCer = Ganglioside GA2 (d18:1/12:0) + H2O
Not balanced or not checked.
Compounds:
- N-acetyl-D-galactosamine (MNXM1105933; chebi:28037), C8H15NO6, charge 0, SMILES CC(=O)N[C@H]1C(O)O[C@H](CO)[C@H](O)[C@@H]1O
- beta-GalCer (MNXM1508560; hmdb:HMDB0249129), C48H93NO8, charge 0, SMILES CCCCCCCCCCCCCC=CC(O)C(COC1OC(CO)C(O)C(O)C1O)NC(=O)CCCCCCCCCCCCCCCCCCCCCCC
- Ganglioside GA2 (d18:1/12:0) (MNXM1371861; chebi:192101), C50H92N2O18, charge 0, SMILES CCCCCCCCCCCCC/C=C/[C@@H](O)[C@H](CO[C@@H]1O[C@H](CO)[C@@H](O[C@@H]2O[C@H](CO)[C@H](O[C@@H]3O[C@H](CO)[C@H](O)[C@H](O)[C@H]3NC(C)=O)[C@H](O)[C@H]2O)[C@H](O)C1O)NC(=O)CCCCCCCCCCC
- H2O (WATER; mnx:WATER), H2O, charge 0, SMILES [H]O[H]

The same reaction in each source database:
- VMH HEXAHBl: Water + GA2 => N-acetyl-D-galactosamine + galactosyl glucosyl ceramide
- VMH HMR_0821: Water + GA2 => galactosyl glucosyl ceramide + N-acetyl-D-galactosamine
